MNXR197337: 2-octaprenyl-6-methoxyphenol hydroxylase

Reaction: 2 2-methoxy-6-(all-trans-octaprenyl)phenol (MNXM1368664) + O2 (MNXM735438) = 2 2-methoxy-6-(all-trans-octaprenyl)benzene-1,4-diol (MNXM1372539)
Mass and charge balanced.
Compounds:
- 2-methoxy-6-(all-trans-octaprenyl)phenol (MNXM1368664; chebi:1235), C47H72O2, charge 0, SMILES COC1=CC=CC(C/C=C(\C)CC/C=C(\C)CC/C=C(\C)CC/C=C(\C)CC/C=C(\C)CC/C=C(\C)CC/C=C(\C)CCC=C(C)C)=C1O
- O2 (MNXM735438; chebi:15379), O2, charge 0, SMILES O=O
- 2-methoxy-6-(all-trans-octaprenyl)benzene-1,4-diol (MNXM1372539; chebi:60655), C47H72O3, charge 0, SMILES COC1=C(O)C(C/C=C(\C)CC/C=C(\C)CC/C=C(\C)CC/C=C(\C)CC/C=C(\C)CC/C=C(\C)CC/C=C(\C)CCC=C(C)C)=CC(O)=C1

The same reaction in each source database:
- ModelSEED rxn09042 (2-octaprenyl-6-methoxyphenol hydroxylase; OMPHHX): 0.5 O2 + 2-Octaprenyl-6-methoxyphenol = 2-Octaprenyl-6-methoxy-1,4-benzoquinol
